SynGO synapse annotation of Rimbp2
GO-CAM causal activity model. Organism: Mus musculus.
Rationale: This publication provides some evidence that RIMBP1 (a gene product of BZRAP1) is involved in tethering calcium channels to release sites. RIMBP1/2 double knockout reduces synaptic transmission in cultured neurons (figure 2) and the calyx of held (figure 3). The remaining synaptic transmission displayed slowed kinetics (figure 4) and was sensitive to the slow calcium chelator EGTA (figure 7). This suggests an increased distance between calcium channels and the calcium sensor for vesicle fusion. This role of RIMBP1 in this process is inferred from sequence homology with RIMBP2 and the prominent brain expression of both genes. The RIMBP1 single knockout has not been studied. It should also be noted that Grauel et.al. (2016) did not detect a difference between the RIMBP2 KO and RIMBP1/2 double knockout. The exact contribution of of RIMBP1 is thus unknown.. Experimental description: RIM-BP1 and RIM-BP-2 cKO mice were generated by standard homologous recombination (Geppert et al., 1994)
Gene products: Rimbp2

Annotated activities:
1. voltage-gated calcium channel activity involved in regulation of presynaptic cytosolic calcium levels, enabled by Rimbp2 [PMID 26402606]
   occurs in: glutamatergic synapse (part of brainstem) [PMID 26402606]
2. voltage-gated calcium channel activity involved in regulation of presynaptic cytosolic calcium levels, enabled by Rimbp2 [PMID 26402606]
   occurs in: glutamatergic synapse (part of hippocampal formation) [PMID 26402606]
3. voltage-gated calcium channel activity involved in regulation of presynaptic cytosolic calcium levels, enabled by Rimbp2 [PMID 26402606]
   occurs in: calyx of Held [PMID 26402606]